# DNA-directed RNA polymerase subunit beta' (rpoC, b3988, UniProt P0A8T7); also called RNAP subunit beta', RNA polymerase subunit beta', Transcriptase subunit beta'

Organism: Escherichia coli K-12 MG1655
EC: 2.7.7.6
Location: Cytoplasmic
General function: Involved in DNA binding
Specific function: DNA-dependent RNA polymerase catalyzes the transcription of DNA into RNA using the four ribonucleoside triphosphates as substrates

## Reactions
Adenosine triphosphate + RNA <=> Pyrophosphate + RNA
Nucleoside triphosphate + RNA <=> Pyrophosphate

## Metabolites
Adenosine triphosphate; Cytidine triphosphate; Guanosine triphosphate; Pyrophosphate; Uridine triphosphate

## Gene Ontology
Function: binding; catalytic activity; DNA binding; DNA-directed RNA polymerase activity; nucleic acid binding; nucleotidyltransferase activity; RNA polymerase activity; transferase activity; transferase activity, transferring phosphorus-containing groups
Process: biosynthetic process; cellular macromolecule biosynthetic process; macromolecule biosynthetic process; metabolic process; transcription

## References
PMID 8265357, PMID 9278503, PMID 16738553, PMID 6266829, PMID 6287430, PMID 6278450, PMID 18723842